Pathway figure: YAP regulates innate antiviral immunity via a transcription-independent mechanism
Paper: Relief of YAP-mediated inhibition by IKKɛ promotes innate antiviral immunity. Nayoung Kim, et al. Cell Mol Immunol. 2018 Jun;15(6):642-644. PMC6078990, F1
Text mining of the figure suggests these Homo sapiens genes: MST1, CGAS, MAVS, LATS1, LATS2, IRF3, TEAD1, TEAD2, TEAD4, TEAD3, TBK1

Caption: YAP regulates innate antiviral immunity via a transcription-independent mechanism. YAP/TAZ are major effectors of the Hippo pathway and are involved in organ size control and tissue homeostasis in normal cells. However, when dysregulated, they act as oncoproteins and promote cellular responses that are associated with tumor initiation, growth and metastasis. In general, these functions require the interaction of YAP/TAZ with TEAD family transcription factors (TEAD1–4) and thus rely on transcription-dependent mechanism. Now, Wang et al. have identified a transcription-independent function of YAP as a negative regulator of innate antiviral immunity. YAP4, a transcriptionally inactive isoform, also blocks the activation of IRF3 at the dimerization step and thus limits IFN-β expression in response to viral nucleic acids. Notably, IKKɛ that is activated by viral infection induces lysosomal degradation of YAP via phosphorylation at Ser403 and thereby relieves the YAP-mediated suppression of IRF3. Thus, YAP is likely a new physiologic regulator of innate antiviral immunity and a potential therapeutic target for the modulation of IFN-β expression.
